Dehydrocholic acid
KEGG compound C13154
Also called: 3,7,12-Triketo-5beta-cholanoic acid

Properties:
* Formula: C24H34O5
* Exact mass: 402.2406
* Mol weight: 402.52

Classification:
* Lipids > ST  Sterol lipids > ST04 Bile acids and derivatives > ST0401 C24 bile acids, alcohols, and derivatives

Comment:
* Same as: D01693

Cross-references:
* CAS: 81-23-2
* PubChem: 585218
* LIPIDMAPS: LMST04010106
* NIKKAJI: J3.858J
